Organism: Homo sapiens
Source: UniProt tissue, tissue

Members (5):
- KIF12, MAGEA1, MAGEA3, WDR45, WIPI2

Category: Kidney tumors